MNXR120695: reaction in the MetaNetX namespace

Reaction: CO2 (MNXM13) + 3-[(2-aminophenyl)amino]-2-oxopropanoate (MNXM164205) = (2S,3R)-2-[(2-aminophenyl)amino]-3-carboxy-3-oxopropanoate (MNXM163959) + H(+) (MNXM1)
Mass and charge balanced.
Compounds:
- CO2 (MNXM13; chebi:16526), CO2, charge 0, SMILES O=C=O
- 3-[(2-aminophenyl)amino]-2-oxopropanoate (MNXM164205; metacycM:CPD-18546), C9H9N2O3, charge -1, SMILES NC1=C(NCC(=O)C(=O)[O-])C=CC=C1
- (2S,3R)-2-[(2-aminophenyl)amino]-3-carboxy-3-oxopropanoate (MNXM163959; metacycM:CPD-18545), C10H8N2O5, charge -2, SMILES NC1=C(N[C@H](C(=O)[O-])C(=O)C(=O)[O-])C=CC=C1
- H(+) (MNXM1; mnx:PROTON), H, charge 1, SMILES [H+]

The same reaction in each source database:
- MetaCyc RXN-17152: (2S,3R)-2-[(2-aminophenyl)amino]-3-carboxy-3-oxopropanoate + H+ => 3-[(2-aminophenyl)amino]-2-oxopropanoate + CO2
- ModelSEED rxn41207: H+ + (2S,3R)-2-[(2-aminophenyl)amino]-3-carboxy-3-oxopropanoate = CO2 + 3-[(2-aminophenyl)amino]-2-oxopropanoate
